RHEA:59752: tetradecanoyl-CoA + L-lysyl-[protein] = N(6)-tetradecanoyl-L-lysyl-[protein] + CoA + H(+)

Left side:
- tetradecanoyl-CoA [myristoyl-CoA(4−)]: CHEBI:57385; formula C35H58N7O17P3S, charge -4; SMILES CCCCCCCCCCCCCC(=O)SCCNC(=O)CCNC(=O)[C@H](O)C(C)(C)COP(=O)([O-])OP(=O)([O-])OC[C@H]1O[C@@H](n2cnc3c(N)ncnc32)[C@H](O)[C@@H]1OP(=O)([O-])[O-]
- L-lysyl-[protein]: GENERIC:9752; reactive part L-lysine residue (CHEBI:29969)
Right side:
- N(6)-tetradecanoyl-L-lysyl-[protein]: GENERIC:15437; reactive part N(6)-tetradecanoyl-L-lysine residue (CHEBI:141129)
- CoA [coenzyme A(4−)]: CHEBI:57287; formula C21H32N7O16P3S, charge -4; SMILES CC(C)(COP(=O)([O-])OP(=O)([O-])OC[C@H]1O[C@@H](n2cnc3c(N)ncnc32)[C@H](O)[C@@H]1OP(=O)([O-])[O-])[C@@H](O)C(=O)NCCC(=O)NCCS
- H(+) [hydron]: CHEBI:15378; formula H, charge 1; SMILES [H+]
Reaction SMILES (left to right): CCCCCCCCCCCCCC(=O)SCCNC(=O)CCNC(=O)[C@H](O)C(C)(C)COP(=O)([O-])OP(=O)([O-])OC[C@H]1O[C@@H](N2C=NC3=C2N=CN=C3N)[C@H](O)[C@@H]1OP(=O)([O-])[O-].*N[C@@H](CCCC[NH3+])C(*)=O>>*N[C@@H](CCCCNC(=O)CCCCCCCCCCCCC)C(*)=O.CC(C)(COP(=O)([O-])OP(=O)([O-])OC[C@H]1O[C@@H](N2C=NC3=C2N=CN=C3N)[C@H](O)[C@@H]1OP(=O)([O-])[O-])[C@@H](O)C(=O)NCCC(=O)NCCS.[H+]
Status: approved, chemically balanced.
Gene Ontology function: GO:0140770 CoA-dependent peptidyl-lysine N6-myristoyltransferase activity
Specific form of: an acyl-CoA + L-lysyl-[protein] = N(6)-acyl-L-lysyl-[protein] + CoA + H(+) (RHEA:53916)
General form of 1 reaction(s):
- N-terminal glycyl-L-lysyl-[protein] + tetradecanoyl-CoA = N-terminal glycyl-(N(6)-tetradecanoyl)-L-lysyl-[protein] + CoA + H(+) (RHEA:70671)

Literature: PMID:1402651, PMID:8346241
